ModelSEED biochemistry: compounds

N-hexadecanoyl-dopamine (cpd37492): formula C24H41NO3, charge 0; SMILES CCCCCCCCCCCCCCCC(=O)NCCc1ccc(O)c(O)c1; InChIKey TWJJFOWLTIEYFO-UHFFFAOYSA-N; synonyms N-palmitoyldopamine; N-(palmitoyl)dopamine; N-[2-(3,4-dihydroxyphenyl)ethyl]hexadecanamide; PALDA; palmitoyl dopamine; MetaCyc CPD-25799; ChEBI 134058; reaction: Palmitoyl-CoA + Dopamine <=> CoA + H+ + N-hexadecanoyl-dopamine (rxn53137)
N-hexadecanoyl-serotonin (cpd37493): formula C26H42N2O2, charge 0; SMILES CCCCCCCCCCCCCCCC(=O)NCCc1c[nH]c2ccc(O)cc12; InChIKey AKQOZSXOPVLUHA-UHFFFAOYSA-N; synonyms N-palmitoylserotonin; N-palmitoyl 5-hydroxytryptamine; palmitoyl serotonin; MetaCyc CPD-25816; ChEBI 134059; reaction: Palmitoyl-CoA + Serotonin <=> CoA + H+ + N-hexadecanoyl-serotonin (rxn53139)
N-(9Z-octadecenoyl)-serotonin (cpd37494): formula C28H44N2O2, charge 0; SMILES CCCCCCCC/C=C\CCCCCCCC(=O)NCCc1c[nH]c2ccc(O)cc12; InChIKey LCQKHZYXPCLVBI-KTKRTIGZSA-N; synonyms (9Z)-N-[2-(5-hydroxy-1H-indol-3-yl)ethyl]octadec-9-enamide; N-oleoylserotonin; oleoyl serotonin; MetaCyc CPD-25815; ChEBI 134064; reaction: Oleoyl-CoA + Serotonin <=> CoA + H+ + N-(9Z-octadecenoyl)-serotonin (rxn53141)
N-octadecanoyl-serotonin (cpd37495): formula C28H46N2O2, charge 0; SMILES CCCCCCCCCCCCCCCCCC(=O)NCCc1c[nH]c2ccc(O)cc12; InChIKey FKWHKBXVLNKTGT-UHFFFAOYSA-N; synonyms N-[2-(5-hydroxy-1H-indol-3-yl)ethyl]octadecanamide; N-[2-(5-hydroxy-1H-indol-3-yl)ethyl]stearamide; N-octadecanoylserotonin; SA-5HT; stearoyl serotonin; stearoyl-serotonin; ChEBI 134065; reaction: strcoa + Serotonin <=> CoA + H+ + N-octadecanoyl-serotonin (rxn53143)
N-butanoylserotonin (cpd37496): formula C14H18N2O2, charge 0; SMILES CCCC(=O)NCCc1c[nH]c2ccc(O)cc12; InChIKey RJNBGVJXJBZVJW-UHFFFAOYSA-N; synonyms N-[2-(5-hydroxy-1H-indol-3-yl)ethyl]butanamide; N-[2-(5-hydroxyindol-3-yl)ethyl]butanamide; N-[2-(5-hydroxyindol-3-yl)ethyl]butyramide; ChEBI 134070; reaction: Butyryl-CoA + Serotonin <=> CoA + H+ + N-butanoylserotonin (rxn56036)
1,2-dihexadecanoyl-sn-glycero-3-phospho-(N-hexadecanoyl)-ethanolamine (cpd37497): formula C53H103NO9P, charge -1; SMILES CCCCCCCCCCCCCCCC(=O)NCCOP(=O)([O-])OC[C@@H](COC(=O)CCCCCCCCCCCCCCC)OC(=O)CCCCCCCCCCCCCCC; InChIKey KYTVUROWHYYKEL-VCZQVZGSSA-M; synonyms (2R)-2,3-bis(hexadecanoyloxy)propyl 2-(hexadecanoylamino)ethyl phosphate; N-palmitoyl-1,2-dipalmitoyl-sn-glycero-3-phosphoethanolamine(1-); ChEBI 134072; reaction: H2O + 1,2-dihexadecanoyl-sn-glycero-3-phospho-(N-hexadecanoyl)-ethanolamine <=> H+ + Palmidrol + dipalmitoyl phosphatidate (rxn53144)
(8R)-hydroperoxy-(5Z,9E,11Z,14Z,17Z)-eicosapentaenoate (cpd37498): formula C20H29O4, charge -1; SMILES CC/C=C\C/C=C\C/C=C\C=C\[C@@H](C/C=C\CCCC(=O)[O-])OO; InChIKey FKUQDPQMNVKDHV-CLXNAOOQSA-M; synonyms (5Z,8R,9E,11Z,14Z,17Z)-8-hydroperoxyicosa-5,9,11,14,17-pentaenoate; (8R)-HPEPE(1-); (8R)-hydroperoxy-(5Z,9E,11Z,14Z,17Z)-icosapentaenoate; ChEBI 134079; reaction: O2 + Eicosapentaenoic acid => (8R)-hydroperoxy-(5Z,9E,11Z,14Z,17Z)-eicosapentaenoate (rxn53145)
a (2S,3R)-flavan-3-ol (cpd37501): formula C15H4O2R10, charge 0; SMILES *c1c(*)c(*)c([C@@H]2Oc3c(*)c(*)c(*)c(*)c3C(*)[C@H]2O)c(*)c1*; synonyms (2S,3R)-flavan-3-ols; ChEBI 134088; reaction: 2 NADP + a (2S,3R)-flavan-3-ol <=> 2 NADPH + 2 H+ + an anthocyanidin with a 3-hydroxy group (rxn53146)
a (2S,3S)-flavan-3-ol (cpd37502): formula C15H4O2R10, charge 0; SMILES *c1c(*)c(*)c([C@@H]2Oc3c(*)c(*)c(*)c(*)c3C(*)[C@@H]2O)c(*)c1*; synonyms (2S,3S)-flavan-3-ols; ChEBI 134089; reaction: 2 NADP + a (2S,3S)-flavan-3-ol <=> 2 NADPH + 2 H+ + an anthocyanidin with a 3-hydroxy group (rxn53147)
N-(5Z,8Z,11Z,14Z-eicosatetraenoyl)-L-leucine (cpd37503): formula C26H42NO3, charge -1; SMILES CCCCC/C=C\C/C=C\C/C=C\C/C=C\CCCC(=O)N[C@@H](CC(C)C)C(=O)[O-]; InChIKey WNCPUJGFGSAQTQ-FBDUAZINSA-M; synonyms (2S)-2-{[(5Z,8Z,11Z,14Z)-icosa-5,8,11,14-tetraenoyl]amino}-4-methylpentanoate; N-arachidonoyl-L-leucine; N-(5Z,8Z,11Z,14Z-eicosatetraenoyl)-leucine; N-(5Z,8Z,11Z,14Z-icosatetraenoyl)-L-leucinate; N-(5Z,8Z,11Z,14Z-icosatetraenoyl)-L-leucine; N-[(5Z,8Z,11Z,14Z)-eicosatetraenoyl]-L-leucinate; N-[(5Z,8Z,11Z,14Z)-eicosatetraenoyl]-L-leucine; N-[(5Z,8Z,11Z,14Z)-eicosatetraenoyl]leucinate; MetaCyc CPD-25758; ChEBI 134103; reaction: L-Leucine + Arachidonate <=> H2O + N-(5Z,8Z,11Z,14Z-eicosatetraenoyl)-L-leucine (rxn53150)
(11S)-hydroperoxy-(9Z,12Z,15Z)-octadecatrienoate (cpd37504): formula C18H29O4, charge -1; SMILES CC/C=C\C/C=C\[C@H](/C=C\CCCCCCCC(=O)[O-])OO; InChIKey RYAKCZURVOCRAI-TYAFUOHSSA-M; synonyms (9Z,11S,12Z,15Z)-11-hydroperoxyoctadeca-9,12,15-trienoate; 11(S)-HPOTE(1-); 11(S)-HPOTrE(1-); ChEBI 134110; reaction: O2 + Linolenate => (11S)-hydroperoxy-(9Z,12Z,15Z)-octadecatrienoate (rxn53149)
N-(9Z-octadecenoyl)-L-isoleucine (cpd37505): formula C24H44NO3, charge -1; SMILES CCCCCCCC/C=C\CCCCCCCC(=O)N[C@H](C(=O)[O-])[C@@H](C)CC; InChIKey TYWACVZIFBZIQZ-BSFUXZNJSA-M; synonyms (2S,3S)-3-methyl-2-{[(9Z)-octadec-9-enoyl]amino}pentanoate; N-(9Z-octadecenoyl)-L-isoleucinate; N-(9Z-octadecenoyl)isoleucinate; N-[(9Z)-octadecenoyl]-L-isoleucinate; N-[(9Z)-octadecenoyl]isoleucinate; N-oleoylisoleucinate; oleoylisoleucinate; ChEBI 134121; reaction: H2O + N-(9Z-octadecenoyl)-L-isoleucine <=> L-Isoleucine + Oleate (rxn53153)
N-(9Z-octadecenoyl)-L-glutamate (cpd37506): formula C23H39NO5, charge -2; SMILES CCCCCCCC/C=C\CCCCCCCC(=O)N[C@@H](CCC(=O)[O-])C(=O)[O-]; InChIKey UUFVSGRELDGPGL-QJRAZLAKSA-L; synonyms (2S)-2-{[(9Z)-octadec-9-enoyl]amino}pentanedioate; N-oleoyl Glu; N-oleoyl-L-glutamate; N-oleoylglutamate; N-(9Z-octadecenoyl)-L-glutamate(2-); N-(9Z-octadecenoyl)glutamate(2-); N-[(9Z)-octadecenoyl]-L-glutamate(2-); N-[(9Z)-octadecenoyl]glutamate(2-); MetaCyc CPD-25788; ChEBI 134122; reaction: H2O + N-(9Z-octadecenoyl)-L-glutamate <=> L-Glutamate + Oleate (rxn53154)
1beta-hydroxydeoxycholate (cpd37507): formula C24H39O5, charge -1; SMILES C[C@H](CCC(=O)[O-])[C@H]1CC[C@H]2[C@@H]3CC[C@@H]4C[C@H](O)C[C@@H](O)[C@]4(C)[C@H]3C[C@H](O)[C@]12C; InChIKey DAKYVYUAVGJDRK-FPUZENINSA-M; synonyms (1beta,3alpha,5beta,12alpha)-1,3,12-trihydroxycholan-24-oate; 1beta,3alpha,12alpha-trihydroxy-5beta-cholan-24-oate; ChEBI 134124; reaction: O2 + Deoxycholate + reduced [NADPH--hemoprotein reductase] <=> H2O + H+ + 1beta-hydroxydeoxycholate + oxidized [NADPH--hemoprotein reductase] (rxn53155)
(R)-tembetarine (cpd37509): formula C20H26NO4, charge 1; SMILES COc1ccc(C[C@@H]2c3cc(O)c(OC)cc3CC[N+]2(C)C)cc1O; InChIKey ABSDACFLIMOXJY-MRXNPFEDSA-O; synonyms (1R)-7-hydroxy-1-[(3-hydroxy-4-methoxyphenyl)methyl]-6-methoxy-2,2-dimethyl-1,2,3,4-tetrahydroisoquinolin-2-ium; ChEBI 134198; reaction: S-Adenosyl-L-methionine + (R)-Reticuline <=> S-Adenosyl-homocysteine + H+ + (R)-tembetarine (rxn53164)
N-acetyl-alpha-D-glucosaminyl-L-tyrosyl residue (cpd37510): formula C17H23N2O7R2, charge 1; SMILES *[NH2+][C@@H](Cc1ccc(O[C@H]2O[C@H](CO)[C@@H](O)[C@H](O)[C@H]2NC(C)=O)cc1)C(*)=O; ChEBI 134208
(R)-N-methyltetrahydropapaverine (cpd37511): formula C21H28NO4, charge 1; SMILES COc1ccc(C[C@@H]2c3cc(OC)c(OC)cc3CC[NH+]2C)cc1OC; InChIKey KGPAYJZAMGEDIQ-QGZVFWFLSA-O; synonyms (1R)-1-[(3,4-dimethoxyphenyl)methyl]-6,7-dimethoxy-2-methyl-1,2,3,4-tetrahydroisoquinolin-2-ium; (R)-laudanosine cation; (R)-laudanosinum; ChEBI 134210; reaction: S-Adenosyl-L-methionine + (R)-tetrahydropapaverine <=> S-Adenosyl-homocysteine + H+ + (R)-N-methyltetrahydropapaverine (rxn53170)
(S)-N-methylglaucine (cpd37512): formula C22H28NO4, charge 1; SMILES COc1cc2c(cc1OC)-c1c(OC)c(OC)cc3c1[C@H](C2)[N+](C)(C)CC3; InChIKey WKHHFWJJIRCXHA-INIZCTEOSA-N; synonyms (6aS)-1,2,9,10-tetramethoxy-6,6-dimethyl-5,6,6a,7-tetrahydro-4H-dibenzo[de,g]quinolin-6-ium; (S)-1,2,9,10-tetramethoxy-6-methylaporphinium; (S)-N-methylglaucine(1+); 1,2-dimethoxy-N,O,O-trimethylapomorphinium; N-Methylglaucine; N-methyl-(S)-glaucine(1+); ChEBI 134213; reaction: S-Adenosyl-L-methionine + Glaucine <=> S-Adenosyl-homocysteine + H+ + (S)-N-methylglaucine (rxn53171)
(S)-N-methylbulbocapnine (cpd37513): formula C20H22NO4, charge 1; SMILES COc1ccc2c(c1O)-c1c3c(cc4c1[C@H](C2)[N+](C)(C)CC4)OCO3; InChIKey PQVMQKAGJGBKQC-ZDUSSCGKSA-O; synonyms (7aS)-12-hydroxy-11-methoxy-7,7-dimethyl-6,7,7a,8-tetrahydro-2H,5H-[1,3]benzodioxolo[6,5,4-de]benzo[g]quinolin-7-ium; (S)-N-methylbulbocapnine(1+); ChEBI 134217; reaction: S-Adenosyl-L-methionine + Bulbocapnine <=> S-Adenosyl-homocysteine + H+ + (S)-N-methylbulbocapnine (rxn53172)
all-trans-(4S,16)-dihydroxyretinoate (cpd37515): formula C20H27O4, charge -1; SMILES CC1=C(/C=C/C(C)=C/C=C/C(C)=C/C(=O)[O-])[C@@](C)(CO)CC[C@@H]1O; InChIKey DGCPGJKPROZYMN-RGKDZJHZSA-M; synonyms (4S)-4,16-dihydroxyretinoate; ChEBI 134233; reaction: O2 + all-trans-(4S)-hydroxyretinoate + reduced [NADPH--hemoprotein reductase] <=> H2O + H+ + all-trans-(4S,16)-dihydroxyretinoate + oxidized [NADPH--hemoprotein reductase] (rxn53186)
(11R)-hydroperoxy-(9Z,12Z)-octadecadienoate (cpd37516): formula C18H31O4, charge -1; SMILES CCCCC/C=C\[C@H](/C=C\CCCCCCCC(=O)[O-])OO; InChIKey PLWDMWAXENHPLY-LILDEJAOSA-M; synonyms (11R)-HPODE; (11R)-11-hydroperoxylinoleate; (11R)-11-hydroperoxylinoleate anion; (11R)-11-hydroperoxylinoleic acid; (9Z,11R,12Z)-11-hydroperoxyoctadeca-9,12-dienoate; (9Z,11R,12Z)-11-hydroperoxyoctadecadienoate; (9Z,12Z)-(11R)-11-hydroperoxyoctadeca-9,12-dienoate; MetaCyc CPD-24621; ChEBI 134248; reaction: O2 + Linoleate => (11R)-hydroperoxy-(9Z,12Z)-octadecadienoate (rxn53188)
a guaiacol (cpd37517): formula C7H4O2R4, charge 0; SMILES *c1c(*)c(*)c(OC)c(O)c1*; synonyms 1-hydroxy-2-methoxybenzenes; 2-methoxyphenol derivative; 2-methoxyphenol derivatives; 2-methoxyphenols; catechol monomethyl ethers; o-methoxyphenol; o-methoxyphenols; ortho-methoxyphenol; ChEBI 134251; reaction: S-Adenosyl-L-methionine + a catechol <=> S-Adenosyl-homocysteine + H+ + a guaiacol (rxn49170)
beta-L-Ara4N-lipid A (E. coli) (cpd37518): formula C99H185N3O28P2, charge -2; SMILES CCCCCCCCCCCCCC(=O)O[C@H](CCCCCCCCCCC)CC(=O)O[C@@H]1[C@@H](NC(=O)C[C@@H](CCCCCCCCCCC)OC(=O)CCCCCCCCCCC)[C@H](OC[C@H]2O[C@H](OP(=O)([O-])[O-])[C@H](NC(=O)C[C@H](O)CCCCCCCCCCC)[C@@H](OC(=O)C[C@H](O)CCCCCCCCCCC)[C@@H]2O)O[C@H](CO)[C@H]1OP(=O)([O-])O[C@H]1OC[C@H]([NH3+])[C@H](O)[C@H]1O; InChIKey YMFWPVNDZMQXAY-ZHOUPIGSSA-L; synonyms 4-O-(4-amino-4-deoxy-beta-L-arabinopyranosyloxyphosphinato)-2-deoxy-6-O-(2-deoxy-2-[(3R)-3-(dodecanoyloxy)tetradecanamido]-3-O-[(3R)-3-(tetradecanoyloxy)tetradecanoyl]-beta-D-glucopyranosyl)-3-O-[(3R)-3-hydroxytetradecanoyl]-2-[(3R)-3-hydroxytetradecanamido]-1-O-phosphonato-alpha-D-glucopyranose; E. coli beta-L-Ara4N-lipid A(2-); ChEBI 134259; reaction: Diphosphoryl hexaacyl lipid A + Undecaprenyl phosphate alpha-L-Ara4N <=> di-trans,poly-cis-Undecaprenyl phosphate + beta-L-Ara4N-lipid A (E. coli) (rxn49803)
glandicoline B (cpd37519): formula C22H21N5O4, charge 0; SMILES C=CC(C)(C)[C@]12CC(=O)C(=O)N3/C(=C/c4c[nH]cn4)C(=O)N[C@@]31N(O)c1ccccc12; InChIKey ANGCTOREXXGQNW-GCTRCSCRSA-N; synonyms (3E,7aS,12aR)-6,12-dihydroxy-3-[(1H-imidazol-4-yl)methylidene]-7a-(2-methylbut-3-en-2-yl)-7a,12-dihydro-1H,5H-imidazo[1',2':1,2]pyrido[2,3-b]indole-2,5(3H)-dione; ChEBI 134347; reaction: S-Adenosyl-L-methionine + glandicoline B <=> S-Adenosyl-homocysteine + H+ + meleagrin (rxn53199)
lipid A 4'-(2-aminoethyl diphosphate) (cpd37520): formula C14H27N3O18P3R4, charge -1; SMILES *[NH2+][C@H]1[C@H](OC[C@H]2O[C@H](OP(=O)([O-])[O-])[C@H]([NH2+]*)[C@@H](O*)[C@@H]2O)O[C@H](CO)[C@@H](OP(=O)([O-])OP(=O)([O-])OCC[NH3+])[C@@H]1O*; synonyms lipid A 4'-(2-aminoethyl diphosphate) oxoanions; ChEBI 134350; reaction: H+ + lipid A + a 1,2-diacyl-sn-glycero-3-phosphoethanolamine <=> lipid A 4'-(2-aminoethyl diphosphate) + a 1,2-diacyl-sn-glycerol (rxn53201)
lipid A 1-(2-aminoethyl diphosphate) (cpd37521): formula C14H27N3O18P3R4, charge -1; SMILES *[NH2+][C@H]1[C@H](OC[C@H]2O[C@H](OP(=O)([O-])OP(=O)([O-])OCC[NH3+])[C@H]([NH2+]*)[C@@H](O*)[C@@H]2O)O[C@H](CO)[C@@H](OP(=O)([O-])[O-])[C@@H]1O*; ChEBI 134351; reaction: H+ + lipid A + a 1,2-diacyl-sn-glycero-3-phosphoethanolamine <=> lipid A 1-(2-aminoethyl diphosphate) + a 1,2-diacyl-sn-glycerol (rxn53202)